Bile acids increase intestinal marker expression via the FXR/SNAI2/miR-1 axis in the stomach
Bile acids increase intestinal marker expression via the FXR/SNAI2/miR-1 axis in the stomach. Na Wang, et al. Cell Oncol (Dordr). 2021;44(5):1119-1131. PMC8516775, F6

FXR/SNAI2/miR-1 signaling pathway promotes BA-induced gastric IM. Under the stimulation of bile acids, enhanced FXR gene expression increases the expression of SNAI2, which in turn decreases the inhibitory effect of miR-1 on HDAC6 and HNF4α expression. Upregulated HDAC6 and HNF4α interact with each other, which further promotes upregulation of CDX2, KLF4 and MUC2, thereby promoting gastric IM development

Text mining of the figure suggests these Homo sapiens genes: CDX2, MUC2, KLF4, HDAC6
